L-malate degradation II (MetaCyc pathway)

1 reaction in ModelSEED biochemistry, ordered through shared intermediates.

1. NAD + L-Malate <=> NADH + CO2 + Pyruvate
  (S)-malate:NAD+ oxidoreductase (decarboxylating), rxn00159; EC 1.1.1.38, 1.1.1.39

Classes: (S)-Malate Degradation; Carnitine Degradation; Gluconeogenesis; ; Fermentation to Short-Chain Fatty Acids; Amine and Polyamine Degradation; ; Carboxylate Degradation; Sugar Biosynthesis; Generation of Precursor Metabolite and Energy; Carbohydrate Biosynthesis; Degradation/Utilization/Assimilation

Contained in: chitin degradation to ethanol; C4 photosynthetic carbon assimilation cycle, NAD-ME type; anaerobic energy metabolism (invertebrates, mitochondrial); L-carnitine degradation III; gluconeogenesis I; superpathway of anaerobic energy metabolism (invertebrates)